Category: Glycosyltransferase 4
Organism: Homo sapiens
Source: UniProt family, subfamily

Members (5):
1. ALG11, ALG2, GLT1D1, GTDC1, PIGA